Increase, Cytotoxicity (hepatocytes)
Key event 786, AOP-Wiki

Level of organisation: Cellular
Cell type: hepatocyte
Component: process cell death (GO:0008219), object hepatocyte (CL:0000182), action increased
Upstream events: Increase, Oxidative Stress; Increase, lipid accumulation
Downstream events: Increase, Regenerative cell proliferation (hepatocytes); Abnormal lipid metabolism

Part of:
- Chronic cytotoxicity leading to hepatocellular adenomas and carcinomas (in mouse and rat) (AOP 118, as molecular initiating event)
- Binding and activation of AhR/PPARγ lead to lipid metabolism disorders (AOP 646, as key event)

How it works:
This key event is mediated by Nrf2-related genes.